Protein: Ryr2 (ryanodine receptor 2, cardiac)
Organism: Mus musculus
Source: PhosphoSitePlus regulatory sites
Protein type: Channel, ligand-gated; Membrane protein, integral; Membrane protein, multi-pass; Transporter; Transporter, ion channel
UniProt: E9Q401

Modified sites with a known effect (4):
- G1885 phosphorylation: GEEEAKGgKRPKEGL | function: activity, induced | note: nearly abolished Ca2+ release activity in G1885E/G1886S mutant | PMID 18326664
- S2030 phosphorylation: TIRGRLLsLVEKVTY | function: activity, induced; protein conformation; phosphorylation | note: inhibits phosphorylation at S2807 and S2813, increases calcium sensitivity | PMID 17693412; 17967164; 30541771
- S2807 phosphorylation: YNRTRRIsQTSQVSI | function: activity, induced; molecular association, regulation | process: exocytosis, altered | protein binding: FKBP1B (disrupted) | note: calcium release, cardiomyopathy and increased mortality in mdx mice;  stress-induced cognitive dysfunction; RyR2 S2808A mutation in mice improves cardiac functions after myocardial infarction; Stress induced calcium leak in channels | PMID 16407108; 20615971; 22939628
- S2813 phosphorylation: ISQTSQVsIDAAHGY | function: activity, induced; molecular association, regulation; protein conformation; phosphorylation | process: apoptosis, induced; signaling pathway regulation | protein binding: PDCD8 (disrupted); Calmodulin (disrupted); IDH3B (disrupted) | PMID 21098440; 21888910; 24498331; 24949568; 27318036; 28105734; 33755308; 33941260; 34200203; 37997788
